Possible Homo sapiens genes, matched automatically to the figure's text: WNT5A, VEGFA, TGFB1, MTOR, CCL7, TGFB3

Caption: The functional role of ERRα in osteogenic and osteolytic metastases. Both osteogenic and osteolytic metastases are involved in the interactions among tumor cells, osteoblasts and osteoclasts, osteogenic and osteolytic metastases can reciprocally transit. In the osteogenic lesions, ERRα overexpression in prostate cancer cells directly or indirectly modulate bone re-modeling by boosting the expression of metastasis factors (VEGF-A, TGFβ1, WNT5A). The interactive modulation between osteoblasts and osteoclasts generates a tumor-friendly environment to facilitate tumor anchoring and growth. In the breast cancer, ERRα promotes the cell growth in situ but inhibits the proliferation of breast cancer cells in bone via increasing angiogenesis and exacerbating bone environment (OPN-mediated growth repression and cytokines-induced immune activation). Moreover, ERRα also facilitates the breast cancer dissemination to the bone through upregulating RANK and activating mTOR signaling pathway.
Paper: Estrogen-Related Receptor α: A Significant Regulator and Promising Target in Bone Homeostasis and Bone Metastasis. Chun Feng, et al. Molecules. 2022 Jul;27(13):3976. PMC9268386, F3
Pathway figure: Estrogen-Related Receptor A: A Significant Regulator and Promising Target in Bone Homeostasis and Bone Metastasis
